MNXR154997: Transport of 12 (13)-Epome, FATP

Reaction: H(+) [side 1] + ADP [side 1] + (12R,13S)-epoxy-(9Z)-octadecenoate [side 2] + phosphate [side 1] = ATP [side 1] + (12R,13S)-epoxy-(9Z)-octadecenoate [side 1] + H2O [side 1]
Mass and charge balanced. Transport between compartments.
Compounds:
- H(+) (MNXM1; mnx:PROTON), H, charge 1, SMILES [H+]
- ADP (MNXM40333; chebi:456216), C10H12N5O10P2, charge -3, SMILES NC1=NC=NC2=C1N=CN2[C@@H]1O[C@H](COP(=O)([O-])OP(=O)([O-])[O-])[C@@H](O)[C@H]1O
- (12R,13S)-epoxy-(9Z)-octadecenoate (MNXM91839; chebi:194416), C18H31O3, charge -1, SMILES CCCCC[C@@H]1O[C@@H]1C/C=C\CCCCCCCC(=O)[O-]
- phosphate (MNXM9; chebi:43474), HO4P, charge -2, SMILES [H]OP(=O)([O-])[O-]
- ATP (MNXM3; chebi:30616), C10H12N5O13P3, charge -4, SMILES NC1=NC=NC2=C1N=CN2[C@@H]1O[C@H](COP(=O)([O-])OP(=O)([O-])OP(=O)([O-])[O-])[C@@H](O)[C@H]1O
- H2O (WATER; mnx:WATER), H2O, charge 0, SMILES [H]O[H]

The same reaction in each source database:
- BiGG C14826ATP (Transport of 12 (13)-Epome, FATP): ADP C10H12N5O10P2 [cytosol] + H+ [cytosol] + Phosphate [cytosol] + 12(13)-EpOME [extracellular] = ATP C10H12N5O13P3 [cytosol] + H2O H2O [cytosol] + 12(13)-EpOME [cytosol]
- VMH C14826ATP: Water [cytosol] + ATP [cytosol] + 12(13)-EpOME [cytosol] => h [cytosol] + ADP [cytosol] + hydrogenphosphate [cytosol] + 12(13)-EpOME [extracellular]
